EC 4.2.3.B17: (+)-2-epi-prezizaene synthase (BRENDA)
Reaction: (2Z,6E)-farnesyl diphosphate = (+)-2-epi-prezizaene + diphosphate
Class: Lyases > Carbon-oxygen lyases > Acting on phosphates

Noel, J.P.; Dellas, N.; Faraldos, J.A.; Zhao, M.; Hess, B.A.; Smentek, L.; Coates, R.M.; OMaille, P.E. Structural elucidation of cisoid and transoid cyclization pathways of a sesquiterpene synthase using 2-fluorofarnesyl diphosphates (2010), ACS Chem. Biol., 5, 377-392.
Organisms: Nicotiana tabacum
Natural substrates and products: (2Z,6E)-farnesyl diphosphate -> (+)-2-epi-prezizaene + diphosphate
KM: 0.00797 mM for (2Z,6E)-farnesyl diphosphate (pH 7.5, 22°C, promiscuous mutant enzyme M4); 0.01403 mM for (2Z,6E)-farnesyl diphosphate (pH 7.5, 22°C, wild-type enzyme)
kcat: 0.077 s-1 for (2Z,6E)-farnesyl diphosphate (pH 7.5, 22°C, promiscuous mutant enzyme M4); 0.095 s-1 for (2Z,6E)-farnesyl diphosphate (pH 7.5, 22°C, wild-type enzyme)
kcat/KM: 6.77 mM-1 s-1 for (2Z,6E)-farnesyl diphosphate (pH 7.5, 22°C, wild-type enzyme); 9.66 mM-1 s-1 for (2Z,6E)-farnesyl diphosphate (pH 7.5, 22°C, promiscuous mutant enzyme M4)
Crystal structure: hanging drop method, crystallographic analyses of wild-type enzyme and a promiscuous mutant, with unreactive 2-fluoro analogues ((2E,6E)-2-fluorofarnesyl diphosphate and (2Z,6E)-2-fluorofarnesyl diphosphate) of (2E,6E)- and (2Z,6E)-farnesyl diphosphate reveals catalytically relevant binding modes and distinct farnesyl chain topologies that are consistent with preorganization by the active-site for cisoid or transoid cyclization

Faraldos, J.A.; OMaille, P.E.; Dellas, N.; Noel, J.P.; Coates, R.M. Bisabolyl-derived sesquiterpenes from tobacco 5-epi-aristolochene synthase-catalyzed cyclization of (2Z,6E)-farnesyl diphosphate (2010), J. Am. Chem. Soc., 132, 4281-4289.
Organisms: Nicotiana tabacum
Protein: recombinant enzyme
Natural substrates and products: (2Z,6E)-farnesyl diphosphate -> (+)-2-epi-prezizaene + diphosphate (formation of seven bisabolyl-derived sesquiterpenes through the intermediacy of a common (7R)-beta-bisabolyl cation, (+)-2-epiprezizaene (44%) is the major product, (-)-alpha-cedrene (21.5%), (R)-(-)-beta-curcumene (15.5%), alpha-acoradiene (3.9%), 4-epi-alpha-acoradiene (1.3%), and equal amounts of alpha-bisabolol (1.8%) and epi-alpha-bisabolol (1.8%). The enzyme may be able to exploit the low natural levels (3-14%) of (2Z,6E)-farnesyl diphosphate generated by farnesyl diphosphate synthases to produce a different array of sesquiterpenes in vivo. If the concentration of (2E,2E)-farnesyl diphosphate is depleted by its diversion into biosynthesis of phytosterols, farnesylated proteins, or diterpenes, the enzyme would be capable of utilizing (2Z,6E)-farnesyl diphosphate in its place)
Substrates and products: (2Z,6E)-farnesyl diphosphate -> (+)-2-epi-prezizaene + diphosphate (formation of seven bisabolyl-derived sesquiterpenes through the intermediacy of a common (7R)-beta-bisabolyl cation, (+)-2-epiprezizaene (44%) is the major product, (-)-alpha-cedrene (21.5%), (R)-(-)-beta-curcumene (15.5%), alpha-acoradiene (3.9%), 4-epi-alpha-acoradiene (1.3%), and equal amounts of alpha-bisabolol (1.8%) and epi-alpha-bisabolol (1.8%))
KM: 0.01403 mM for (2Z,6E)-farnesyl diphosphate (pH 7.5, 22°C)
kcat: 0.095 s-1 for (2Z,6E)-farnesyl diphosphate (pH 7.5, 22°C)
kcat/KM: 6.77 mM-1 s-1 for (2Z,6E)-farnesyl diphosphate (pH 7.5, 22°C)
pH optimum: 7.5 (assay at)
Temperature optimum: 22 °C (assay at)